[Dihydrolipoyllysine-residue succinyltransferase] S-succinyldihydrolipoyllysine (cpd19179) in ModelSEED biochemistry

formula C12H19NO4RS2, charge -1; SMILES *NC(=O)CCCCC(S)CCSC(=O)CCC(=O)[O-]

Synonyms: S-Succinyldihydrolipoamide-E

KEGG C16254; BiGG sdhlam

Formed in:
- Succinyl-CoA + Enzyme N6-(dihydrolipoyl)lysine <=> CoA + [Dihydrolipoyllysine-residue succinyltransferase] S-succinyldihydrolipoyllysine (rxn31235, EC 2.3.1.61)
- 3-Carboxy-1-hydroxypropyl-ThPP + Enzyme N6-(lipoyl)lysine <=> TPP + [Dihydrolipoyllysine-residue succinyltransferase] S-succinyldihydrolipoyllysine (rxn31243, EC 1.2.4.2)
- 2-Oxoglutarate + H+ + Enzyme N6-(lipoyl)lysine <=> CO2 + [Dihydrolipoyllysine-residue succinyltransferase] S-succinyldihydrolipoyllysine (rxn39307)